Protein complexes predicted from mass spectrometry experiments, hu.MAP 3.0, confidence level 5 of 6 (1 is the highest)
Organism: Homo sapiens

Complex 09992.1: CAND2, MTOR, TARBP1, PDE12, PNPLA8
Complex 09993.1: RAMP2, OR7A5, SLC25A42, MTFMT
Complex 09994.1: TNNC2, CNPPD1, C9orf78
Complex 09995.1: OXLD1, RNASE13, TRMT2B, HSPB9
Complex 09996.1: LRRIQ3, TIMD4, SPTBN4
Complex 09997.1: NUDT3, SPRR1B, SPRR1A, DMKN, ZDHHC19, PITHD1, KLK14
Complex 09998.1: SLC11A2, UQCC6, PAQR7, PLD6, JAGN1, SPPL2B, COX14, ERGIC2, G6PC3, GHITM, SLC52A2
Complex 09999.1: MAGEB16, DFFA, TSPYL4
Complex 10000.1: KPNA3, KPNA4, NEMP1, RGPD8, KPNA5, NUP42, RNMT, KPNA6, RGPD1, RGPD2, RCC1, NUP214, NUP62, RANBP1, RANGAP1, NUP153, RANBP2, KPNA2, KPNA1, NUP98, SUMO3, B2M, SUMO2, NUTF2, RAN, SUMO1, UBE2I, RAE1, KPNB1, DLGAP5, GLE1, CDCA2, NUP54, SREK1IP1, NUP35, NUP88, Q99666, NUP58, KIFC1, NUSAP1, Q9GZY0, NXF1, NXT1, NUP50
Complex 10001.1: SMR3B, PRB1, ZNF865, TYK2, PHLDB3, TNFRSF19
Complex 10002.1: PCDH17, FAT4, DCBLD1, PCDH18, PCDH12, PCDHGC3, PCDHGA11
Complex 10003.1: PLOD3, COL4A2, COL9A3, COL9A2, COL13A1, COLGALT2, COL21A1, DOK1, VPS33B, VIPAS39
Complex 10004.1: APOC3, CHRNE, TMEM259, TMUB2
Complex 10005.1: PLAC9, NELL2, EMILIN2
Complex 10006.1: ODAM, FHL2, B3GAT2, RASL12
Complex 10007.1: MBTPS2, TMEM219, IL17RC, DISP1
Complex 10008.1: RAB29, POR, RDH10, MAIP1, LRRC59, RAB18, SRPRB
Complex 10009.1: PPM1A, PARS2, IL25
Complex 10010.1: PRPF40A, RBM25, CSNK2A1, SRSF11, NKAPL, ARL6IP4, JMJD6, NKAP, RSRC1, USP42, ZCCHC17, ARGLU1, CWC25, PHRF1, PUF60, DDX41, SRRM2
Complex 10011.1: TLCD2, TSPAN1, SLC6A20
Complex 10012.1: CEP85, NEIL2, CIAO2A, CIAO3
Complex 10013.1: ZBTB5, ECI2, HERC2, ECH1, NEURL4, PRIMPOL, MAP7D2, SPZ1, ZNF286A, FBXL5, ANKRD26, USP16
Complex 10014.1: MTCL3, CDC20B, RIOK2
Complex 10015.1: HOXC8, ANK3, MAPK8IP2, TTLL4, RAPGEF5, PGAM5, AHSP, MAPK8IP3, MAPK8IP1
Complex 10016.1: RASEF, CEP19, RABL2B
Complex 10017.1: ZNF76, GRHL2, GRHL1, MEMO1
Complex 10018.1: PLD2, TRPM4, CCDC107, KCNG1
Complex 10019.1: BCKDK, METTL21C, BPIFC
Complex 10020.1: MICU3, MICU2, MICU1
Complex 10021.1: WTAP, ZC3H13, VIRMA, CBLL1, CBLL2, SPEN
Complex 10022.1: SCG5, FABP4, EFHD1, CHAC1, RNF6
Complex 10023.1: SCO2, GART, IRAK1, HK2, HK3, GGT7, NUBP2
Complex 10024.1: COX7A2, COX6B1, NDUFAF7
Complex 10025.1: NDUFB2, NDUFV2, FAM185A, NDUFAF2
Complex 10026.1: ZKSCAN1, ZNF91, PRKG1
Complex 10027.1: KMT2D, SETD1A, KDM6A, TADA2A, TADA3, ATN1, WDR5, DR1, KMT2A, NCOA6, RBBP5, ZNF318, KANSL1, ZZZ3, KMT2C, BOD1L1, KAT2A, KAT2B, BOD1, DPY30, ZNF518B, IKZF5, KAT14, CHD8, MBIP, DUS2, CXXC1, RERE, ASH2L, YEATS2, KMT2B, SETD1B, HCFC2
Complex 10028.1: ASXL2, ASXL1, KDM1B, BAP1, NSD3, MBD5
Complex 10029.1: CAPN2, LSP1, FAM120B
Complex 10030.1: ACKR2, WFS1, IFITM1, TMEM128, TTC39A
Complex 10031.1: FKBP15, CCBE1, ARRDC3, WWOX
